# B2M+HLA-E
Organism: Homo sapiens
Identifier: complex of P13747_P61769

Regulation collected from pathway and interaction resources:
Signalling regulators without a cited paper, each activates B2M+HLA-E: CALR+PDIA3 [KEGG-MEDICUS]

Intercellular roles and location: ecm, extracellular, intracellular, ligand, receptor, secreted